MNXR142005: reaction in the MetaNetX namespace

Reaction: L-homocysteine (MNXM123) + thiocyanate (MNXM1363636) + H(+) (MNXM1) + alpha-amino-gamma-cyanobutanoic acid (MNXM40951) = 2 hydrogen cyanide (MNXM727657) + L,L-homocystine (MNXM734834)
Mass and charge balanced.
Compounds:
- L-homocysteine (MNXM123; chebi:58199), C4H9NO2S, charge 0, SMILES [NH3+][C@@H](CCS)C(=O)[O-]
- thiocyanate (MNXM1363636; chebi:18022), CNS, charge -1, SMILES N#C[S-]
- H(+) (MNXM1; mnx:PROTON), H, charge 1, SMILES [H+]
- alpha-amino-gamma-cyanobutanoic acid (MNXM40951; chebi:27578), C5H8N2O2, charge 0, SMILES N#CCCC(N)C(=O)O
- hydrogen cyanide (MNXM727657; chebi:18407), CHN, charge 0, SMILES [H]C#N
- L,L-homocystine (MNXM734834; chebi:140613), C8H16N2O4S2, charge 0, SMILES [NH3+][C@@H](CCSSCC[C@H]([NH3+])C(=O)[O-])C(=O)[O-]
EC numbers: 4.2.1.-

The same reaction in each source database:
- ModelSEED rxn02648: 2 HCN + Homocystine = H+ + Homocysteine + Thiocyanate + 2-Amino-4-cyanobutanoic acid
